MNXR198939: Dipeptide transport via ABC system ala gln

Reaction: Ala Gln [side 1] + H(+) [side 1] + ADP [side 1] + phosphate [side 1] = Ala Gln [side 2] + ATP [side 1] + H2O [side 1]
Mass and charge balanced. Transport between compartments.
Compounds:
- Ala Gln (MNXM1369383; biggM:ala_L_gln__L)
- H(+) (MNXM1; mnx:PROTON), H, charge 1, SMILES [H+]
- ADP (MNXM40333; chebi:456216), C10H12N5O10P2, charge -3, SMILES NC1=NC=NC2=C1N=CN2[C@@H]1O[C@H](COP(=O)([O-])OP(=O)([O-])[O-])[C@@H](O)[C@H]1O
- phosphate (MNXM9; chebi:43474), HO4P, charge -2, SMILES [H]OP(=O)([O-])[O-]
- ATP (MNXM3; chebi:30616), C10H12N5O13P3, charge -4, SMILES NC1=NC=NC2=C1N=CN2[C@@H]1O[C@H](COP(=O)([O-])OP(=O)([O-])OP(=O)([O-])[O-])[C@@H](O)[C@H]1O
- H2O (WATER; mnx:WATER), H2O, charge 0, SMILES [H]O[H]

The same reaction in each source database:
- BiGG DIPEPabc2 (Dipeptide transport via ABC system ala gln): ADP C10H12N5O10P2 [cytosol] + H+ [cytosol] + Phosphate [cytosol] + Ala Gln C8H15N3O4 [cytosol] = ATP C10H12N5O13P3 [cytosol] + H2O H2O [cytosol] + Ala Gln C8H15N3O4 [extracellular]
